halofuginone
Homo sapiens, Comparative Toxicogenomics Database, MeSH C010176

Interactions in context:
- halofuginone inhibits the reaction [TGFB1 protein results in increased phosphorylation of SMAD3 protein] (PMID 17180598)
